EC 3.2.1.160: xyloglucan-specific exo-beta-1,4-glucanase (BRENDA)
Class: Hydrolases > Glycosylases > Glycosidases, i.e. enzymes that hydrolyse O- and S-glycosyl compounds
deleted, the enzyme was shown to be identical to EC 3.2.1.155